Ortholog: guanine nucleotide-binding protein G(I)/G(S)/G(T) subunit beta-3
KEGG ortholog K07825
Symbol: GNB3

Pathways
Ras signaling pathway (map04014)
Chemokine signaling pathway (map04062)
Hormone signaling (map04081)
Neuroactive ligand signaling (map04082)
PI3K-Akt signaling pathway (map04151)
Apelin signaling pathway (map04371)
Circadian entrainment (map04713)
Retrograde endocannabinoid signaling (map04723)
Glutamatergic synapse (map04724)
Cholinergic synapse (map04725)
Serotonergic synapse (map04726)
GABAergic synapse (map04727)
Dopaminergic synapse (map04728)
Taste transduction (map04742)
map04900 (map04900)
Relaxin signaling pathway (map04926)
Morphine addiction (map05032)
Alcoholism (map05034)
Human cytomegalovirus infection (map05163)
Kaposi sarcoma-associated herpesvirus infection (map05167)
Human immunodeficiency virus 1 infection (map05170)
Pathways in cancer (map05200)

Diseases
Congenital stationary night blindness (H00787)
High blood pressure (H01633)

Functional classification
KEGG Orthology (KO) > Brite Hierarchies > Protein families: signaling and cellular processes > Exosome
KEGG Orthology (KO) > Brite Hierarchies > Protein families: signaling and cellular processes > GTP-binding proteins
Exosome > Exosomal proteins > Exosomal proteins of colorectal cancer cells
GTP-binding proteins > Heterotrimeric G-proteins > Beta Subunits > Beta [OT]

Genes in model organisms
Homo sapiens (human): GNB3
Mus musculus (house mouse): Gnb3
Rattus norvegicus (rat): Gnb3
Danio rerio (zebrafish): gnb3b, gnb3a

References
Levine MA et al. Molecular cloning of beta 3 subunit, a third form of the G protein beta-subunit polypeptide. Proc Natl Acad Sci U S A 87:2329-33 (1990) PMID:2107550
